Candidate Homo sapiens genes, from OCR of the figure and alias matching: DPEP1, NOD2, RIPK2, ARHGEF28, BIRC2, BIRC3, CHUK, IKBKB, IKBKG, IKBKE, TBK1, XIAP, TAB2, MAP3K7, NR2C2, TAB3, NFKB1

Caption: A) Exposure to MDP liberates NOD2 from its autoinhibited state allowing it to bind and activate the kinase RIP2. RIP2 undergoes tyrosine autophosphorylation and is ubiquitinated by a number of E3 ligases. RIP2 also promotes ubiquitination of NEMO/IKK γand by doing so links together proximal and distal signaling components of the pathway. The TAB proteins of the TAK1/TAB2/TAB3 complex bind these ubiquitin chains allowing TAK1 to phosphorylate and activate the IKK complex. IKK activation leads to IκBα phosphorylation, marking IκB for degradation and liberating NF-κB for translocation to the nucleus. B) TRAF4 inhibits NOD2 signaling in a manner dependent on NOD2 binding and IKKα-mediated phosphorylation. The downstream events mediating such inhibition are unknown. A20 is phosphorylated and activated by IKKβ and together with ITCH, targets activated, tyrosine phosphorylated RIP2 for degradation. In a manner independent of its ubiquitin editing function, A20 also inhibits TAK1-mediated phosphorylation of IKK.
Paper: Ubiquitination and Phosphorylation in the Regulation of NOD2 signaling and NOD2-mediated Disease. Justine T. Tigno-Aranjuez, et al. Biochim Biophys Acta. ;1823(11):2022-2028. PMC3404158, F2a
Pathway figure: Ubiquitination and Phosphorylation in the Regulation of NOD2 signaling and NOD2-mediated Disease
